Organism: Arabidopsis thaliana
Source: PlantGSEA

Genes (14):
MLO10, MLO1, MLO14, MLO11, MLO12, MLO3, MLO2, MLO6, MLO9, MLO15, MLO4, MLO7, MLO8, MLO13

Gene list: MLO_PROTEINS
MLO proteins
Collection: other
